Snrpd1 (MGI:MGI:98344)
Organism: Mus musculus
Type: Gene Ontology causal activity model

Other statements:
- Snrpd1 (located in cytoplasm) [PMID 15369763]
- Snrpd1 (located in nucleus) [PMID 15369763]